monobutyl phthalate
Rattus norvegicus, Comparative Toxicogenomics Database, MeSH C028577

Monobutyl phthalate results in increased expression of mRNA:
- Acot1, Adgrf1, Adgrl3, Amer1, Ankrd48, Apol3l1, B3galt2, Barhl1, Bmp10, C20h22orf15, Caap1, Calhm6, Calml3, Cby2, Drc12, Ccdc180, Cd160, Cdh26, Cdyl2, Ces1c, Ces1e, Chac2, Cldn22, Cldn4, Cntnap4, Col9a3, Cox6c-ps1, Crlf3, Cry1, Cryz, Ctxn3, Cxcr2, Cxxc4, Dbndd1, Dpep3, Dynlrb2, Elf3, Etv2, Fabp6, Fam204a, Fbxo16, Fignl2, Ftl1l7, Fxr1, Gdf3, Gprin2, Grb14, Gstm7, Guca2a, H2bc21, Hba-a2, Hes7, Hgd, Hlcs, Hmgb4l9, Hoxa6, Hps6, Igha, Ihh, Iqcf1, Irx3, Jsrp1, Klk1c3, Krt83, Lhx2, Loricrin, Lrrc71, Meak7, Mesp2, Slc60a2b, Mir150, Mir154, Mir199a2, Mir207, Mir292, Mir301b, Mir328b, Mir3584, Mir449a, Msr1, Neurl3, Nrip3, OBOX5, Or10p22, Or12j2b, Or1e27b, Or2ak5e, Or2t47, Or4c109b, Or4c52, Or5af1b, Or6c6h, P2rx1, Pax7, Pcp4l1, Pde6h, Prss45, Ptgdr, Ralgapa2, Rarb, Rnf151, Rnf182, Rpl19l1, Rpl29l6, Rsbn1l, Rsl1, Scd4, Sema4d, Sgsm2, Slc13a3, Slc24a5, Slc25a47, Slc27a3, Slc35g3, Slc44a3, Slc7a4, Sp9, Spetex2e, Szt2, Testin, Tigd3, Tktl2, Tmem151b, Trim2, Trim45, Ube2n, Unc13c, Vom1r1, Vom2r71, Zfp27, Zfp366, Zfp384 (PMID 29162477)
- Aldh9a1, Sh2b2, Arrb2, C2cd5, Cdc25b, Cdh1, Ddhd1, Fbln2, Fbrs, Fcsk, Fhl1, Filip1l, Heca, Hspb1, Hspb6, Id3, Ikbkb, Il10rb, Il4r, Kidins220, Mapk15, Mutyh, Oxsr1, Pgr, Ptgfrn, Qars1, Rab3ip, Rhebl1, Rnf166, Sharpin, Slc17a5, Slc8b1, Snx3, Sqstm1, Stim1, Tbc1d8b, Tnfrsf19, Tnks2, Tpra1, Usp11 (PMID 20864626)
- Gper1 (PMID 23690213)

Monobutyl phthalate results in decreased expression of mRNA:
- Aagab, Abca3, Adprs, Bbs10, Bnip1, Cenpl, CLEC6A, Cpsf2, Etnk1, Fam171a2, Fmr1nb, Gjb4, Gkn3, H2-q7-ps1, Hoxa11, Hoxc12, Mcpt1, Mex3d, Mir329, Mir93, Mto1, Neil3, Nmur1, Olr1177, Olr951, Or10ag59, Or1aa2, Or1j15b, Or1l4b, Or1o11b, Or2n1l, Or4c129, Or4p20b, Or5h25, Or5p56, Or6d12b, Or7g12, Or7g23, Or7g34, Or8h10c, Pcdh15, Pdp1, Pdzk1ip1, Peli2, Phykpl, Pkn3, Plac8, Plekha8, Ppox, Prg2, Prl3d1, Prss2, Ptpdc1, Rasd1, Rnf135, Serpine3, Sh2d7, Slc22a20, Slc52a2, Spaca5, Syndig1, Tent5c, Tm4sf1, Tmco5a, Tmem59l, Trdmt1, Trh, Vom1r49, Wbp11-ps3, Xlr4a, Zfp748, Zfp870, Zhx2 (PMID 29162477)
- Adarb1, Ankrd37, Atpaf1, Ccdc174, Ccz1, Coch, Csnk2a2, Cyp7b1, Dcaf11, Ddx31, Dtx4, Ebpl, Eci1, Ell, Emc6, Endod1, Ces1c, Esyt2, Fastkd3, Fdx1, Gdf10, Gosr1, Grpr, Grwd1, Hacd1, Ino80c, Kctd14, Lysmd2, Marchf11, Mogat1, Mrm3, Mrpl19, Mthfd2l, Mtrr, Nrf1, Pde11a, Pde5a, Pdhx, Pitx2, Prmt3, Prorsd1, Pwp2, Qrsl1, Rabgef1, Rabl3, Rbm12, Rims2, Rpia, Rwdd2b, Slc25a37, Slc30a7, Stard4, Taf1d, Tbrg4, Tlcd1, Tmed5, Tmem69, Tyms, Tyw5, Ubiad1, Utp18, Wdr43, Xkr5, Zfp276, ZFP553, Zfp819 (PMID 20864626)
- Bcl2, Bcl2l1, Foxo1, INS-1, INS-2, Pdx1, Sirt1 (PMID 34141174)
- Cyp11a1, Hsd3b1, Nr5a1, Scarb1 (PMID 27148549)
- Cyp17a1 (PMID 22511013)
- Insl3 (PMID 16338306)

Monobutyl phthalate affects the expression of mRNA:
- Ajuba, Akt1, Apc, Brca1, Ccnc, Cdc25b, Cdk2, Ctnnb1, Ddb1, Ercc8, Gadd45a, Gak, Hipk2, Lats1, Lzts1, Mapk1, Myh9, Pard3, Prpf19, Rad50, Ralbp1, Rbm38, Septin9, Sf1, Taf1, Timeless, Tp53, Xrcc1 (PMID 20864626)
- Tp53 (PMID 34141174)

Monobutyl phthalate results in decreased activity of protein:
- Cyp1a1, Cyp1a2, Cyp2b1, Cyp2e1, Cyp3a62 (PMID 27432241)

Monobutyl phthalate results in decreased expression of protein:
- Ocln, Tjp1 (PMID 18214902)
- Rasd1 (PMID 29162477)

Monobutyl phthalate results in increased expression of protein:
- Gper1 (PMID 23690213)

Monobutyl phthalate results in increased activity of protein:
- Nr1i2 (PMID 15901914)

Effects on cell and tissue processes:
- monobutyl phthalate affects androgen metabolic process, in Leydig Cells, Cells, Cultured (PMID 27148549)
- [monobutyl phthalate affects androgen metabolic process] results in decreased abundance of [Testosterone co-treated with Androstane-3,17-diol], in Leydig Cells, Cells, Cultured (PMID 27148549)
- [monobutyl phthalate affects androgen metabolic process] which results in decreased abundance of Androstane-3,17-diol, in Leydig Cells, Cells, Cultured (PMID 27148549)
- [monobutyl phthalate affects androgen metabolic process] which results in decreased abundance of Testosterone, in Leydig Cells, Cells, Cultured (PMID 27148549)
- monobutyl phthalate inhibits the reaction [[22-hydroxycholesterol affects androgen metabolic process] which results in increased abundance of Androstane-3,17-diol], in Leydig Cells, Cells, Cultured (PMID 27148549)
- monobutyl phthalate inhibits the reaction [[8-Bromo Cyclic Adenosine Monophosphate affects androgen metabolic process] which results in increased abundance of Androstane-3,17-diol], in Leydig Cells, Cells, Cultured (PMID 27148549)
- monobutyl phthalate inhibits the reaction [[LHB protein affects androgen metabolic process] which results in increased abundance of Androstane-3,17-diol], in Leydig Cells, Cells, Cultured (PMID 27148549)
- monobutyl phthalate inhibits the reaction [[LHB protein affects androgen metabolic process] which results in increased abundance of Testosterone], in Leydig Cells, Cells, Cultured (PMID 27148549)
- monobutyl phthalate inhibits the reaction [[Testosterone affects androgen metabolic process] which results in increased abundance of Androstane-3,17-diol], in Leydig Cells, Cells, Cultured (PMID 27148549)
- monobutyl phthalate promotes the reaction [[Androstenedione affects androgen metabolic process] which results in increased abundance of Testosterone], in Leydig Cells, Cells, Cultured (PMID 27148549)
- monobutyl phthalate results in decreased antioxidant activity, in Pancreas, Islets of Langerhans, Insulin-Secreting Cells, Cell Line (PMID 34141174)
- monobutyl phthalate results in increased negative regulation of apoptotic process, in Sertoli Cells, Cells, Cultured (PMID 29162477)
- monobutyl phthalate results in increased negative regulation of insulin secretion involved in cellular response to glucose stimulus, in Pancreas, Islets of Langerhans, Insulin-Secreting Cells, Cell Line (PMID 34141174)
- monobutyl phthalate results in increased positive regulation of cell population proliferation, in Sertoli Cells, Cells, Cultured (PMID 29162477)
- monobutyl phthalate results in increased positive regulation of ERK1 and ERK2 cascade, in Sertoli Cells, Cells, Cultured (PMID 29162477)
